# KCNQ5
Type: protein
Organism: Homo sapiens
Identifier: Q9NR82
Protein name: Potassium voltage-gated channel subfamily KQT member 5

Curated causal relations that act on it:
1. PRKACA (cAMP-dependent protein kinase catalytic subunit alpha) up-regulates the activity of KCNQ5 by phosphorylation at Ser88 (GKQGARMsLLGKPLS).
  Evidence (PMID 30061510; Homo sapiens, respiratory smooth muscle): We conclude that phosphorylation of S53 on the amino terminus of Kv7.5 is essential for PKA-dependent enhancement of channel activity in response to βAR activation in vascular and airway smooth muscle cells.